13(1)-Oxo-Mg-protoporphyrin IX 13-monomethyl ester (cpd08630) in ModelSEED biochemistry

formula C35H31MgN4O5, charge -1, mass 611.0; SMILES C=CC1=C(C)/C2=C/c3c(C=C)c(C)c4[n]3[Mg]35<-[N]2=C1/C=c1/c(=C)c(C(=O)CC(=O)OC)c([n]13)/C=c1/c(CCC(=O)[O-])c(C)/c([nH]->51)=C/4; InChIKey BVGBWSMMSZLCOP-JXBSUKTBSA-M

Synonyms: 13(1)-Oxo-magnesium-protoporphyrin IX 13-monomethyl ester; 131-oxo-magnesium-protoporphyrin IX 13-monomethyl ester

KEGG C11830; MetaCyc 131-OXO-MAGNESIUM-PROTOPORPHYRIN-IX-13-M; BiGG omppp9

Formed in:
- NADPH + O2 + H+ + 13(1)-Hydroxy-Mg-protoporphyrin IX 13-monomethyl ester => 2 H2O + NADP + 13(1)-Oxo-Mg-protoporphyrin IX 13-monomethyl ester (rxn04153, EC 1.14.13.81)
- 13(1)-Hydroxy-Mg-protoporphyrin IX 13-monomethyl ester <=> 2 H+ + 13(1)-Oxo-Mg-protoporphyrin IX 13-monomethyl ester (rxn04156)
- 13(1)-Hydroxy-Mg-protoporphyrin IX 13-monomethyl ester + A <=> 13(1)-Oxo-Mg-protoporphyrin IX 13-monomethyl ester + AH2 (rxn11666)
- NAD + 13(1)-Hydroxy-Mg-protoporphyrin IX 13-monomethyl ester <=> NADH + H+ + 13(1)-Oxo-Mg-protoporphyrin IX 13-monomethyl ester (rxn11941)
- NADPH + 13(1)-Hydroxy-Mg-protoporphyrin IX 13-monomethyl ester => NADP + 3 H+ + 13(1)-Oxo-Mg-protoporphyrin IX 13-monomethyl ester (rxn25161, EC 1.14.13.-)
- NADPH + O2 + 13(1)-Hydroxy-Mg-protoporphyrin IX 13-monomethyl ester => NADP + 13(1)-Oxo-Mg-protoporphyrin IX 13-monomethyl ester (rxn30854)
- S-Adenosyl-L-methionine + 13(1)-Hydroxy-Mg-protoporphyrin IX 13-monomethyl ester <=> L-Methionine + H+ + 5'-Deoxyadenosine + 13(1)-Oxo-Mg-protoporphyrin IX 13-monomethyl ester (rxn40559)
Consumed in:
- NADPH + O2 + H+ + 13(1)-Oxo-Mg-protoporphyrin IX 13-monomethyl ester => 2 H2O + NADP + Divinylprotochlorophyllide (rxn04154, EC 1.14.13.81)
- 13(1)-Oxo-Mg-protoporphyrin IX 13-monomethyl ester <=> 2 H+ + Divinylprotochlorophyllide (rxn04157)
- 13(1)-Oxo-Mg-protoporphyrin IX 13-monomethyl ester + A <=> Divinylprotochlorophyllide + AH2 (rxn11667)
- NAD + 13(1)-Oxo-Mg-protoporphyrin IX 13-monomethyl ester <=> NADH + H+ + Divinylprotochlorophyllide (rxn11942)
- NADPH + 13(1)-Oxo-Mg-protoporphyrin IX 13-monomethyl ester <=> NADP + 3 H+ + Divinylprotochlorophyllide (rxn25162, EC 1.14.13.-)
- NADPH + O2 + 13(1)-Oxo-Mg-protoporphyrin IX 13-monomethyl ester <=> NADP + Divinylprotochlorophyllide (rxn30855)
- S-Adenosyl-L-methionine + 13(1)-Oxo-Mg-protoporphyrin IX 13-monomethyl ester <=> L-Methionine + H+ + 5'-Deoxyadenosine + Divinylprotochlorophyllide (rxn43329)